gamma-glutamyl-3-carboxy-4-nitroanilide
Rattus norvegicus, Comparative Toxicogenomics Database, MeSH C013540

Effects on cell and tissue processes:
- [efavirenz co-treated with Lamivudine co-treated with Tenofovir] promotes the reaction [[[isoniazid, pyrazinamide, rifampin drug combination co-treated with Ethambutol] results in increased positive regulation of transferase activity] which results in increased hydrolysis of gamma-glutamyl-3-carboxy-4-nitroanilide], in Testis (PMID 34118364)
- [[efavirenz co-treated with Lamivudine co-treated with Tenofovir] results in increased positive regulation of transferase activity] which results in increased hydrolysis of gamma-glutamyl-3-carboxy-4-nitroanilide, in Testis (PMID 34118364)
- [[isoniazid, pyrazinamide, rifampin drug combination co-treated with Ethambutol] results in increased positive regulation of transferase activity] which results in increased hydrolysis of gamma-glutamyl-3-carboxy-4-nitroanilide, in Testis (PMID 34118364)
